MNXR193042: reaction in the MetaNetX namespace

Reaction: UDP (MNXM1102128) + beta-D-Glc-(1->3)-beta-D-Glc-(1->6)-beta-D-Glc-(1->6)-beta-D-Glc-(1->4)-6-O-acetyl-beta-D-Glc-(1->4)-beta-D-Glc-(1->3)-alpha-D-Gal-PP-Und (MNXM1132310) + H(+) (MNXM1) = beta-D-Glc-(1->6)-beta-D-Glc-(1->6)-beta-D-Glc-(1->4)-6-O-acetyl-beta-D-Glc-(1->4)-beta-D-Glc-(1->3)-alpha-D-Gal-PP-Und (MNXM1132309) + UDP-alpha-D-glucose (MNXM1364019)
Mass and charge balanced.
Compounds:
- UDP (MNXM1102128; chebi:58223), C9H11N2O12P2, charge -3, SMILES O=C1C=CN([C@@H]2O[C@H](COP(=O)([O-])OP(=O)([O-])[O-])[C@@H](O)[C@H]2O)C(=O)N1
- beta-D-Glc-(1->3)-beta-D-Glc-(1->6)-beta-D-Glc-(1->6)-beta-D-Glc-(1->4)-6-O-acetyl-beta-D-Glc-(1->4)-beta-D-Glc-(1->3)-alpha-D-Gal-PP-Und (MNXM1132310; metacycM:CPD-23229), C99H162O43P2, charge -2, SMILES C/C=C(/C)CC/C=C(/C)CC/C=C(/C)CC/C=C(/C)CC/C=C(/C)CC/C=C(/C)CC/C=C(/C)CC/C=C(/C)CC/C=C(\C)CC/C=C(\C)CC/C=C(\C)COP(=O)([O-])OP(=O)([O-])O[C@H]1O[C@H](CO)[C@H](O)[C@H](O[C@@H]2O[C@H](CO)[C@@H](O[C@@H]3O[C@H](COC(C)=O)[C@@H](O[C@@H]4O[C@H](CO[C@@H]5O[C@H](CO[C@@H]6O[C@H](CO)[C@@H](O)[C@H](O[C@@H]7O[C@H](CO)[C@@H](O)[C@H](O)[C@H]7O)[C@H]6O)[C@@H](O)[C@H](O)[C@H]5O)[C@@H](O)[C@H](O)[C@H]4O)[C@H](O)[C@H]3O)[C@H](O)[C@H]2O)[C@H]1O
- H(+) (MNXM1; mnx:PROTON), H, charge 1, SMILES [H+]
- beta-D-Glc-(1->6)-beta-D-Glc-(1->6)-beta-D-Glc-(1->4)-6-O-acetyl-beta-D-Glc-(1->4)-beta-D-Glc-(1->3)-alpha-D-Gal-PP-Und (MNXM1132309; metacycM:CPD-23228), C93H152O38P2, charge -2, SMILES C/C=C(/C)CC/C=C(/C)CC/C=C(/C)CC/C=C(/C)CC/C=C(/C)CC/C=C(/C)CC/C=C(/C)CC/C=C(/C)CC/C=C(\C)CC/C=C(\C)CC/C=C(\C)COP(=O)([O-])OP(=O)([O-])O[C@H]1O[C@H](CO)[C@H](O)[C@H](O[C@@H]2O[C@H](CO)[C@@H](O[C@@H]3O[C@H](COC(C)=O)[C@@H](O[C@@H]4O[C@H](CO[C@@H]5O[C@H](CO[C@@H]6O[C@H](CO)[C@@H](O)[C@H](O)[C@H]6O)[C@@H](O)[C@H](O)[C@H]5O)[C@@H](O)[C@H](O)[C@H]4O)[C@H](O)[C@H]3O)[C@H](O)[C@H]2O)[C@H]1O
- UDP-alpha-D-glucose (MNXM1364019; chebi:58885), C15H22N2O17P2, charge -2, SMILES O=C1C=CN([C@@H]2O[C@H](COP(=O)([O-])OP(=O)([O-])O[C@H]3O[C@H](CO)[C@@H](O)[C@H](O)[C@H]3O)[C@@H](O)[C@H]2O)C(=O)N1
EC numbers: 2.4.1

The same reaction in each source database:
- MetaCyc RXN-21328: UDP-alpha-D-glucose + beta-D-Glc-(1->6)-beta-D-Glc-(1->6)-beta-D-Glc-(1->4)-6-O-acetyl-beta-D-Glc-(1->4)-beta-D-Glc-(1->3)-alpha-D-Gal-PP-Und => beta-D-Glc-(1->3)-beta-D-Glc-(1->6)-beta-D-Glc-(1->6)-beta-D-Glc-(1->4)-6-O-acetyl-beta-D-Glc-(1->4)-beta-D-Glc-(1->3)-alpha-D-Gal-PP-Und + UDP + H+
